Organism: Saccharomyces cerevisiae S288C
Source: YMDB

## Reactions of these enzymes among the pathway's metabolites
1. Glycerone phosphate + Palmityl-CoA <=> Coenzyme A + 1-palmitoylglycerone 3-phosphate; enzyme: Glycerol-3-phosphate O-acyltransferase 1 (GPT1), Glycerol-3-phosphate O-acyltransferase 2 (GPT2)
2. Dihydroxyacetone phosphate + NADH + Hydrogen Ion <=> Glycerol 3-phosphate + NAD; enzyme: Glycerol-3-phosphate dehydrogenase [NAD+] 1 (GPD1), Glycerol-3-phosphate dehydrogenase [NAD+] 2, mitochondrial (GPD2)
3. Glycerol 3-phosphate + hexadec-2-enoyl-CoA => Coenzyme A + PA(16:0/0:0); enzyme: Glycerol-3-phosphate O-acyltransferase 1 (GPT1)
4. Glycerone phosphate + NADH + hydron => NAD + Glycerol 3-phosphate; enzyme: Glycerol-3-phosphate dehydrogenase [NAD+] 1 (GPD1), Glycerol-3-phosphate dehydrogenase [NAD+] 2, mitochondrial (GPD2)
5. Choline + Adenosine triphosphate => ADP + hydron + Phosphorylcholine; enzyme: Choline kinase (CKI1)
6. Phosphorylcholine + Cytidine triphosphate + hydron => Citicoline + Pyrophosphate; enzyme: Choline-phosphate cytidylyltransferase (PCT1)
7. Citicoline + DG(16:0/16:0/0:0) => PC(16:0/16:0) + Cytidine monophosphate + hydron; enzyme: Cholinephosphotransferase 1 (CPT1)
8. PC(16:0/16:0) + water => Choline + hydron + PA(16:0/16:0); enzyme: Phospholipase D1 (SPO14)
9. Choline + Adenosine triphosphate => Adenosine diphosphate + Hydrogen Ion + Phosphorylcholine; enzyme: Choline kinase (CKI1)
10. PC(16:0/16:0) + water => Glycerophosphocholine + hydron + Palmitic acid; enzyme: Lysophospholipase NTE1 (NTE1)
11. Glycerophosphocholine + water => hydron + Glycerol 3-phosphate + Choline; enzyme: Glycerophosphodiester phosphodiesterase GDE1 (GDE1)

## Proteins
Choline kinase (CKI1, YLR133W, P20485); Glycerol-3-phosphate O-acyltransferase 1 (GPT1, YBL011W, P32784); Glycerol-3-phosphate O-acyltransferase 2 (GPT2, YKR067W, P36148); Glycerol-3-phosphate dehydrogenase [NAD+] 1 (GPD1, YDL022W, Q00055); Glycerophosphodiester phosphodiesterase GDE1 (GDE1, YPL110C, Q02979); Glycerol-3-phosphate dehydrogenase [NAD+] 2, mitochondrial (GPD2, YOL059W, P41911); Cholinephosphotransferase 1 (CPT1, YNL130C, P17898); Choline-phosphate cytidylyltransferase (PCT1, YGR202C, P13259); Phospholipase D1 (SPO14, YKR031C, P36126); Lysophospholipase NTE1 (NTE1, YML059C, Q04958); Lipase 3 (TGL3, YMR313C, P40308)

## Metabolites
Coenzyme A; CDP; Palmitic acid; Glycerol 3-phosphate; Citicoline; Adenosine triphosphate; NAD; NADH; 1-palmitoylglycerone 3-phosphate; Phosphorylcholine; Pyrophosphate; Choline; LPA(16:0/0:0); Cytidine triphosphate; Palmityl-CoA; Glycerophosphocholine; Dihydroxyacetone phosphate; Cytidine monophosphate; NADPH; NADP; hexadec-2-enoyl-CoA; palmitoyl-CoA; sn-Glycero-3-phosphocholine; cerotic acid; hydron; water; phosphate; ADP; DG(16:0/16:0/0:0); PA(16:0/0:0); PA(16:0/16:0); PC(16:0/16:0); Glycerone phosphate

Pathway: Choline metabolism (PW002494)